One subsystem of Published model iJS747, a genome-scale metabolic model of Geobacter sulfurreducens PCA: 2 reactions and 1 gene.
The model file names no subsystems; reactions are grouped by the subsystem or pathway that their identifiers have in BiGG, VMH, KEGG or MetaCyc, so a group may be only a fragment of its pathway.

1. L-isoeucine transport in/out via proton symport
   h [extracellular] + ile-L [extracellular] ⇌ h [cytoplasm] + ile-L [cytoplasm]
   Genes: GSU0768

2. L-leucine transport in/out via proton symport
   h [extracellular] + leu-L [extracellular] ⇌ h [cytoplasm] + leu-L [cytoplasm]
   Genes: GSU0768

Subsystem: Transport, Vacuolar